Relations of Homo sapiens ADCY6 in Comparative Toxicogenomics Database, through Pathway Commons
Gene-to-gene relations here were derived automatically, often by joining two papers through a shared chemical. They need not mean that one gene acts on the other.

ADCY6 has its expression controlled by EGF [PMID 24758408]; INS [PMID 28628672].
ADCY6 is affected by 17beta-estradiol [PMID 24758408]; 2,3,7,8-tetrachlorodibenzodioxine [PMID 29704546]; 2-methylcholine [PMID 21179406]; 3-isobutyl-1-methyl-7H-xanthine [PMID 28628672]; 4,4'-sulfonyldiphenol [PMID 28628672]; Arsenic [PMID 25304211]; CGP 52608 [PMID 28238834]; Copper [PMID 31162603]; FR900359 [PMID 37730182]; L-ascorbic acid [PMID 17303424]; Nor-9-carboxy-delta9-THC [PMID 30521419]; Selenium [PMID 19244175]; Vitamin E [PMID 19244175]; acrylamide [PMID 28959563, 32763439]; aristolochic acid A [PMID 33212167]; benzo[a]pyrene [PMID 27901495]; bisphenol A [PMID 26063408, 28628672, 33376534, 36232920, 38074096]; bisphenol F [PMID 28628672]; carbamazepine [PMID 24752500]; chelator [PMID 31162603]; copper(II) sulfate [PMID 19549813]; dexamethasone [PMID 28628672]; diclofenac [PMID 24752500]; indometacin [PMID 28628672]; leflunomide [PMID 28988120].
ADCY6 is affected by nickel atom [PMID 24768652, 25583101]; paclitaxel [PMID 15000894]; ribonucleotide; silicon dioxide [PMID 25351596]; sunitinib [PMID 31533062]; temozolomide [PMID 31758290]; valproic acid [PMID 23179753, 28001369, 29154799].
ADCY6 is in a complex with RORA.